Organism: Homo sapiens
Source: CollecTRI
Content: signed transcription factor to target gene interactions collected from curated and text-mined resources

Repressed targets (1):
- TCF3 (transcription factor 3): TRRUST; PMID 10767331

Targets with no sign in the literature, counted as activated by default (2):
- BMP7 (bone morphogenetic protein 7): TRRUST; PMID 17452977
- NFE2 (nuclear factor, erythroid 2): NTNU curated; PMID 16763211

Transcription factor: LDB1 (LIM domain binding 1)
